Protoporphyrin-IX biosynthesis in Clostridium botulinum (strain Kyoto / Type A2)

Class: Porphyrin-containing compound metabolism

Sub-pathway: coproporphyrinogen-III from 5-aminolevulinate
Step 2 of 4: Porphobilinogen deaminase, gene hemC (CLM_1068), UniProt C1FVB9, EC 2.5.1.61
  4 porphobilinogen + H2O = hydroxymethylbilane + 4 NH4(+) [RHEA:13185]
  Cofactors: dipyrromethane
  Function: Tetrapolymerization of the monopyrrole PBG into the hydroxymethylbilane pre-uroporphyrinogen in several discrete steps.
  Evidence for the pathway: by sequence model
